Ca2+ pathway

Organism: Homo sapiens
Source: Reactome R-HSA-4086398; GO: Wnt signaling pathway, calcium modulating pathway (GO:0007223)

A number of so called non-canonical WNT ligands have been shown to promote intracellular calcium release upon FZD binding. This beta-catenin-independent WNT pathway acts through heterotrimeric G proteins and promotes calcium release through phophoinositol signaling and activation of phosphodiesterase (PDE). Downstream effectors include the calcium/calmodulin-dependent kinase II (CaMK2) and PKC (reviewed in De, 2011). The WNT Ca2+ pathway is important in dorsoventral polarity, convergent extension and organ formation in vertebrates and also has roles in negatively regulating 'canonical' beta-catenin-dependent transcription. Non-canonical WNT Ca2+ signaling is also implicated in inflammatory response and cancer (reviewed in Kohn and Moon, 2005; Sugimura and Li, 2010).
Evidence (PubMed): 16099039, 21181886, 21903638

Part of: Beta-catenin independent WNT signaling

Steps, following the curated links (steps without a link are placed after those that make their inputs):

Step 1. WNT5A and WNT11 bind FZD receptors to initiate Ca2+ signaling
Equation: WNT5A/WNT11 [extracellular region] + WNT/Ca2+ FZDs [plasma membrane] => WNT5A/11:FZD [plasma membrane]
Binding of a number of 'non-canonical' WNT ligands, notably WNT5a and WNT11, to select FZD receptors has been shown to activate PLC and stimulate release of intracellular calcium stores (reviewed in De, 2011; Kuhl et al, 2000b). This WNT/Ca2+ pathway, which was first demonstrated in zebrafish and has subsequently been identified in Xenopus and human cells as well, activates CaMKII, PKC and calcineurin signaling (Slusarski et al, 1997a, b; Kuhl et al, 2000a, b; reviewed in Angers and Moon, 2009; Niehrs, 2012).
Where:
  WNT5A/WNT11 = any of N4GlycoAsn-PalmS WNT11, palmitoleyl-N-glycosyl WNT5A
  N4GlycoAsn-PalmS WNT11: with N4-glycosyl-L-asparagine, O-palmitoleyl-L-serine at 215
  palmitoleyl-N-glycosyl WNT5A: with N4-glycosyl-L-asparagine, O-palmitoleyl-L-serine at 244
  WNT/Ca2+ FZDs = any of FZD2, FZD3, FZD4, FZD5, FZD6
  WNT5A/11:FZD = complex of WNT5A/WNT11, WNT/Ca2+ FZDs
Evidence (PubMed): 9389482, 9073455, 23151663, 10858654, 19536106, 21903638
Follows, from another pathway: secretion of WNT ligands (in WNT ligand biogenesis and trafficking)
Followed by: step 2

Step 2. FZD recruits trimeric G-proteins
Equation: Heterotrimeric G-protein (o/t2) (inactive) + WNT5A/11:FZD => WNT5A/11:FZD:G-protein (alpha o/t2) inactive
Takes place in: plasma membrane
Studies with FZD receptors in zebrafish, Xenopus and mouse teratocarcinoma cells suggest that G-proteins are involved in signal transduction downstream of WNT5A/WNT11 signaling. Disrupting the function of G-protein alpha 0 and t2 subunits abrogates FZD-dependent calcium release and activation of potential downstream targets such as PKC, CaMK2 and calcineurin (Slusarski et al, 1997; Liu et al, 1999; Penzo-Mendez et al 2002; reviewed in Malbon et al, 2001; Angers and Moon, 2009)
Where:
  Heterotrimeric G-protein (o/t2) (inactive) = complex of G-protein alpha (o/t2):GDP, G-protein beta-gamma complex
  G-protein alpha (o/t2):GDP = complex of G-protein alpha (o/t2), GDP
  G-protein alpha (o/t2) = any of GNAO1, GNAT2
  G-protein beta-gamma complex = complex of G-protein gamma subunit, GNB
  G-protein gamma subunit = any of GNG2, GNG3, GNG4, GNG5, GNG7, GNG8, GNGT2, GNG10, GNG11, GNG12, GNG13, GNGT1
  GNB = any of GNB1, GNB2, GNB3, GNB4, GNB5
  WNT5A/11:FZD:G-protein (alpha o/t2) inactive = complex of Heterotrimeric G-protein (o/t2) (inactive), WNT5A/11:FZD
Evidence (PubMed): 11563835, 10588714, 9389482, 12729560, 19536106
Followed by: step 3

Step 3. WNT:FZD complex promotes G-protein nucleotide exchange
Equation: GTP [cytosol] + WNT5A/11:FZD:G-protein (alpha o/t2) inactive [plasma membrane] => GDP [cytosol] + WNT5A/11:FZD:G-protein (alpha o/t2) active [plasma membrane]
Catalyst: WNT5A/11:FZD:G-protein (alpha o/t2) inactive [plasma membrane], guanyl-nucleotide exchange factor activity
After binding the FZD receptor, the G-protein alpha subunit exchanges GDP for GTP (reviewed in Malbon, 2004).
Where:
  WNT5A/11:FZD:G-protein (alpha o/t2) active = complex of WNT5A/11:FZD, G-protein alpha (o/t2):GTP, G-protein beta-gamma complex
  G-protein alpha (o/t2):GTP = complex of GTP, G-protein alpha (o/t2)
Evidence (PubMed): 14977528
Followed by: step 4

Step 4. G-protein subunits dissociate from WNT:FZD complex
Equation: WNT5A/11:FZD:G-protein (alpha o/t2) active => G-protein alpha (o/t2) + WNT5A/11:FZD + G-protein beta-gamma complex
Takes place in: plasma membrane
After nucleotide exchange, the G-protein alpha subunit dissociates from the beta-gamma complex (reviewed in Malbon, 2004). The G-alpha t2 and o subunits activate signaling through PDEs and promote the release of intracellular calcium (Ahumada et al, 2002; reviewed in Wang and Malbon, 2004) while the beta-gamma complex recruits PLC and initiates phosphoinositol signaling (reviewed in Smrcka, 2008), although both components may also play other roles.
Evidence (PubMed): 14704854, 18488142, 12471263, 14977528
Followed by: step 5, step 13
Leads on, in another pathway, to: PAK1:ARHGEF6 complex binds G-protein beta-gamma complex (in G beta:gamma signalling through CDC42); G beta-gamma complex and PIP3 recruit BTK to membrane (in G beta:gamma signalling through BTK)

Step 5. Gbeta:gamma activation of PLC beta
Equation: PLC-beta 1/2/3 [cytosol] + G-protein beta-gamma complex [plasma membrane] => G-protein beta-gamma:PLC beta 1/2/3 [plasma membrane]
G beta:gamma engages the PH domain of Phospholipase C beta, stimulating phospholipase activity, resulting in increased PIP2 hydrolysis.
Where:
  PLC-beta 1/2/3 = any of PLCB1, PLCB2, PLCB3
  G-protein beta-gamma:PLC beta 1/2/3 = complex of PLC-beta 1/2/3, G-protein beta-gamma complex
Evidence (PubMed): 17115053, 15611108
Follows, from another pathway: Dissociation of the Prostacyclin receptor:Gs complex (in Prostacyclin signalling through prostacyclin receptor); Dissociation of the P2Y purinoceptor 12:Gi complex (in ADP signalling through P2Y purinoceptor 12); Dissociation of the P2Y purinoceptor 1:Gq complex (in ADP signalling through P2Y purinoceptor 1); Thrombin-activated PARs:Gq (active) dissociate (in Thrombin signalling through proteinase activated receptors (PARs)); Thrombin-activated PARs:G12/13 (active) dissociate (in Thrombin signalling through proteinase activated receptors (PARs)); The Ligand:GPCR:Gs complex dissociates (in G alpha (s) signalling events); The Ligand:GPCR:Gi complex dissociates (in G alpha (i) signalling events); The Ligand:GPCR:Gz complex dissociates (in G alpha (z) signalling events); The Ligand:GPCR:Gq complex dissociates (in G alpha (q) signalling events); The Ligand:GPCR:G12/13 complex dissociates (in G alpha (12/13) signalling events)
Followed by: step 6

Step 6. PLC beta-mediated PIP2 hydrolysis
Equation: PIP2 [plasma membrane] => DAG [plasma membrane] + IP3 [cytosol]
Catalyst: G-protein beta-gamma:PLC beta 1/2/3 [plasma membrane], C-type glycerophospholipase activity (EC 3.1.4.3)
Phospholipase C (PLC) isozymes are a group of related proteins that cleave the polar head group from inositol phospholipids, typically in response to signals from cell surface receptors. They hydrolyze the highly phosphorylated lipid phosphatidylinositol 4,5-bisphosphate (PIP2) generating two products: inositol 1,4,5-trisphosphate (IP3), a universal calcium-mobilizing second messenger, and diacylglycerol (DAG), an activator of protein kinase C. PLC-beta isoforms are regulated by heterotrimeric GTP-binding proteins. PLC-beta 1 and 3 are widely expressed, with the highest concentrations found in (differing) specific regions of the brain. PLC-beta 2 is expressed at highest levels in cells of hematopoeitic origin; it is involved in leukocyte signaling and host defense. PLC-beta 4 is highly concentrated in cerebellar Purkinje and granule cells, the median geniculate body, whose axons terminate in the auditory cortex, and the lateral geniculate nucleus, where most retinal axons terminate in a visuotopic representation of each half of the visual field.
Where:
  PIP2 = 1-phosphatidyl-1D-myo-inositol 4,5-bisphosphate(5-)
  DAG = 1,2-diacyl-sn-glycerol
  IP3 = 1D-myo-inositol 1,4,5-trisphosphate(6-)
Evidence (PubMed): 2841328, 11015615
Followed by: step 9, step 7
Leads on, in another pathway, to: Activation of conventional Protein Kinase C (in Response to elevated platelet cytosolic Ca2+); Calcium and Diacylglycerol activate CalDAG-GEFs (RasGRPs) (in Effects of PIP2 hydrolysis); Activation of Protein Kinase C novel isoforms (in Effects of PIP2 hydrolysis); DAG activation of TRPC channels (in Effects of PIP2 hydrolysis); DAG kinase produces phosphatidic acid from DAG (in Effects of PIP2 hydrolysis); Binding of IP3 to IP3 receptor (in Effects of PIP2 hydrolysis); DAG is metabolized by DAGL to 2-AG (in Arachidonate production from DAG)

Step 7. IP3 binds to the IP3 receptor, opening the endoplasmic reticulum Ca2+ channel
Equation: 4 IP3 [cytosol] + ITPR tetramers [endoplasmic reticulum membrane] => ITPR:I(1,4,5)P3 tetramer [endoplasmic reticulum membrane]
Catalyst: ITPR tetramers [endoplasmic reticulum membrane], ligand-gated calcium channel activity
The IP3 receptor (IP3R) is an IP3-gated calcium channel. It is a large, homotetrameric protein, similar to other calcium channel proteins such as ryanodine. The four subunits form a 'four-leafed clover' structure arranged around the central calcium channel. Binding of ligands such as IP3 results in conformational changes in the receptor's structure that leads to channel opening.
Where:
  ITPR tetramers = any of ITPR1 tetramer, ITPR2 tetramer, ITPR3 tetramer
  ITPR1 tetramer = complex of 4 ITPR1
  ITPR2 tetramer = complex of 4 ITPR2
  ITPR3 tetramer = complex of 4 ITPR3
  ITPR:I(1,4,5)P3 tetramer = complex of 4 IP3, ITPR tetramers
Follows, from another pathway: PLC gamma 2-mediated PIP2 hydrolysis (in GPVI-mediated activation cascade); PLC-gamma1 hydrolyses PIP2 (in FCGR3A-mediated IL10 synthesis); BLNK (SLP-65) Signalosome hydrolyzes phosphatidyinositol bisphosphate forming diacylglycerol and inositol-1,4,5-trisphosphate (in Antigen activates B Cell Receptor (BCR) leading to generation of second messengers); Active PLCG1 hydrolyses PIP2 (in Role of phospholipids in phagocytosis); PI(4,5)P2 is hydrolysed to I(1,4,5)P3 and DAG by cytosolic PLC[2] at the plasma membrane (in Synthesis of IP3 and IP4 in the cytosol); PI(4,5)P2 is hydrolysed to I(1,4,5)P3 and DAG by tethered PLC[1] at the plasma membrane (in Synthesis of IP3 and IP4 in the cytosol); PL(C)D4:3xCa2+ hydrolse PI(4,5)P2 to I(1,4,5)P3 and DAG at the ER membrane (in Synthesis of IP3 and IP4 in the cytosol); I(1,3,4,5)P4 is dephosphorylated to I(1,4,5)P3 by PTEN in the cytosol (in Synthesis of IP3 and IP4 in the cytosol); I(1,4,5)P3 transports from the ER lumen to the cytosol (in IPs transport between ER lumen and cytosol); Activated Phospholipase C beta-1 hydrolyzes 1-Phosphatidyl-D-myo-inositol 4,5-bisphosphate (in Acetylcholine regulates insulin secretion); PIP2 hydrolysis (in PLC beta mediated events)
Followed by: step 8
Leads on, in another pathway, to: IP3R:I(1,4,5)P3 tetramer transports Ca2+ from ER lumen to cytosol (in FCGR3A-mediated IL10 synthesis)

Step 8. Decreasing cGMP concentration promotes intracellular Ca2+ release in response to WNT
Equation: Ca2+ [endoplasmic reticulum lumen] => Ca2+ [cytosol]
Catalyst: ITPR:I(1,4,5)P3 tetramer [endoplasmic reticulum membrane], ligand-gated calcium channel activity (active unit: ITPR tetramers)
IP3 promotes the release of intracellular calcium after initiation of WNT signaling. As a downstream consequence of WNT ligand binding, cytosolic cGMP levels decrease, reducing the activity of PKG and relieving its repression of the IP3 receptor. Subsequent binding of IP3 to the receptor allows efflux of the intracellular calcium from the endoplasmic reticulum (Ahumada et al, 2002; Ma and Yang, 2006; reviewed in Hoffman, 2005).
Evidence (PubMed): 15545263, 12471263, 16920709
Followed by: step 10, step 9

Step 9. Translocation and activation of PKC alpha in response to WNT signaling
Equation: 3 Ca2+ [cytosol] + DAG [plasma membrane] + p-T497,T638,S657-PRKCA [cytosol] + PS [plasma membrane] => activated PKC alpha [plasma membrane]
Ectopic expression of Xwnt5a or Rfz2 in Xenopus embryos results in PKC translocation to the plasma membrane in a G-protein-dependent manner (Sheldahl et al, 1999; reviewed in Kuhl et al, 2000). PKC activation in response to WNT5A has also been demonstrated in human metastatic melanoma cell lines, contributing to cytoskeletal reorganization leading to invasiveness and motility as well as promoting the epithelial to mesenchymal transition (Weeraratna et al, 2002; Dissanyake et al, 2007; O'Connell et al, 2009)
Where:
  p-T497,T638,S657-PRKCA: with O-phospho-L-threonine at 497, O-phospho-L-threonine at 638, O-phospho-L-serine at 657
  PS = 3-sn-phosphatidyl-L-serine
  activated PKC alpha = complex of 3 Ca2+, DAG, pT497,T638,S657-PRKCA, PS
  pT497,T638,S657-PRKCA: with O-phospho-L-threonine at 497, O-phospho-L-threonine at 638, O-phospho-L-serine at 657
Evidence (PubMed): 10395542, 17426020, 10858654, 19177143, 12086864
Followed by: step 10

Step 10. Activation of Calcineurin
Equation: 4 Ca2+ + PPP3R1:PPP3CA,B + CALM1:4xCa2+ => PPP3R1:PPP3CA,B:Calmodulin:Ca2+
Takes place in: cytosol
Calcineurin (CaN), also called protein phosphatase 2B (PP2B), is a calcium/Calmodulin (CaM)-dependent serine/threonine protein phosphatase. It exists as a heterodimer consisting of CaM-binding catalytic subunit CaN A chain and a Ca+2 binding regulatory CaN B chain. At low calcium concentrations, CaN exists in an inactive state, where the autoinhibitory domain (AID) binds to the active-site cleft. Upon an increase in calcium concentration CaM binds to Ca+2 ions and gets activated. Active CaM binds to CaN regulatory domain (RD) and this causes release of the AID and activation of the phosphatase (Rumi-Masante et al. 2012). Binding of calcium to CaN B regulatory chain also causes a conformational change of the RD of CaN A chain (Yang & Klee 2000).
Where:
  PPP3R1:PPP3CA,B = complex of PPP3CA,B:Fe3+:Zn2+, PPP3R1
  PPP3CA,B:Fe3+:Zn2+ = complex of PPP3CA,B, Fe3+, Zn2+
  PPP3CA,B = any of PPP3CB, PPP3CA
  CALM1:4xCa2+ = complex of 4 Ca2+, CALM1
  PPP3R1:PPP3CA,B:Calmodulin:Ca2+ = complex of PPP3R1:Ca2+, PPP3CA,B:Calmodulin
  PPP3R1:Ca2+ = complex of 4 Ca2+, PPP3R1
  PPP3CA,B:Calmodulin = complex of CALM1:4xCa2+, PPP3CA,B:Fe3+:Zn2+
Evidence (PubMed): 22100452, 11015619, 11123943, 18296442
Follows, from another pathway: Calcium binds calmodulin (in Inactivation, recovery and regulation of the phototransduction cascade)
Followed by: step 11
Leads on, in another pathway, to: Calcineurin binds and dephosphorylates NFAT (in FCERI mediated Ca+2 mobilization)

Step 11. Calcineurin binds and dephosphorylates NFAT1 in response to WNT/Ca2+ signaling
Equation: p-12S-NFATC1 + H2O + PPP3R1:PPP3CA,B:Calmodulin:Ca2+ => 11 Pi + NFATC1:CaN:CaM
Takes place in: cytosol
Catalyst: PPP3R1:PPP3CA,B:Calmodulin:Ca2+, calmodulin-dependent protein phosphatase activity (EC 3.1.3.16)
WNT/Ca2+ signaling has been shown to activate nuclear factor of activated T-cells (NFAT) in Xenopus, mouse F9 teratocarcinoma and human mammary epithelial cells (Saneyoshi et al, 2002; Ma and Wang, 2006; Demjek et al, 2006). NFAT is a transcription factor which induces genes with roles in development, cytokine production, cell-cell interaction and cancer (reviewed in Mancini and Toker, 2009). NFAT transcription activity is modulated by calcium and calcineurin concentration. In resting cells NFAT is cytoplasmic and hyperphosphorylated on fourteen conserved phosphoserine residues in three serine rich motifs termed SRR1, SP2 and SP. Upon Ca2+ induction, these serine residues are dephosphorylated by calcineurin, exposing a nuclear localization sequence and triggering translocation of the dephosphorylated NFAT-CaN complex to the nucleus. Among all the phosphorylation sites one of the sites in SRR-2 motif is not susceptible to dephosphorylation by CaN (Okamura et al, 2000; reviewed in Hogan et al, 2003).
Where:
  p-12S-NFATC1: with O-phospho-L-serine at 175, O-phospho-L-serine at 176, O-phospho-L-serine at 178, O-phospho-L-serine at 179, O-phospho-L-serine at 181, O-phospho-L-serine at 233, O-phospho-L-serine at 237, O-phospho-L-serine at 241, O-phospho-L-serine at 278, O-phospho-L-serine at 286, O-phospho-L-serine at 290, O-phospho-L-serine at 257
  NFATC1:CaN:CaM = complex of PPP3R1:PPP3CA,B:Calmodulin:Ca2+, p-S257-NFATC1
  p-S257-NFATC1: with O-phospho-L-serine at 257
Evidence (PubMed): 12975316, 12015605, 16880514, 19851316, 11030334, 16920709
Followed by: step 12

Step 12. Translocation of NFATC1:CaN:CaM to nucleus
Equation: NFATC1:CaN:CaM [cytosol] => NFATC1:CaN:CaM [nucleoplasm]
Dephosphorylated NFAT-calcineurin (CaN) complex translocates to nucleus, where it activates transcription (Okamura et al, 2000; Demjek et al, 2006; Saneyoshi et al, 2002; reviewed in Hogan et al, 2003).
Evidence (PubMed): 12975316, 12015605, 16880514, 11030334

Step 13. G alpha t2 binds and activates PDE6
Equation: GNAT2:GTP + PDE6 => GNAT2:PDE6
Takes place in: plasma membrane
Signaling by WNT5A and FZD2 activates PDE6 through G protein alpha subunit t2 (Liu et al, 1999; Ahumada et al, 2002). The discovery that G alpha t2 is involved in WNT:Ca2+ signaling was surprising, as this G protein subunit is best characterized for its role in visual transduction and its expression in vertebrates is almost exclusively restricted to the visual pathway (reviewed in Wang et al, 2004). Recent work in the WNT field has shown that a pathway similar to the visual transduction cascade exists in the mouse F9 teratocarcinoma cell line, CHO cells, zebrafish embryos as well as in a number of human cancer cell lines (Liu et al, 1999; Ahumada et al, 2002). PDE6 is a tetramer of two catalytic subunits, alpha and beta, held in an inactive conformation by two regulatory gamma subunits. Recruitment and binding with G alpha t2 relaxes the inhibitory effect of PDE6gamma and allows activation of the catalytic subunits (reviewed in Wensel, 2008). Activation of PDE6 in the WNT pathway may also depend on p38 MAPK (Ma and Wang, 2007).
Where:
  GNAT2:GTP = complex of GTP, GNAT2
  PDE6 = complex of PDE6B, 2 PDE6G, PDE6A
  GNAT2:PDE6 = complex of GNAT2:GTP, PDE6
Evidence (PubMed): 15494017, 10588714, 18456304, 12471263, 17684012
Followed by: step 14

Step 14. PDE6 hydrolyses cGMP to GMP
Equation: cGMP + H2O => GMP
Takes place in: cytosol
Catalyst: GNAT2:PDE6 [plasma membrane], 3',5'-cyclic-GMP phosphodiesterase activity (EC 3.1.4.35)
WNT signaling through WNT5A and FZD2 leads to a decrease in intracellular cGMP levels in a manner that is dependent on G alpha t2 and PDE6 (Ahumada et al, 2002; Ma and Wang, 2006; Ma and Wang, 2007). In response to decreasing cGMP levels, the activity of cGMP-dependent protein kinase G (PKG) also decreases, and this reduction in PKG activity is required both for intracellular calcium release and for activation of NFAT-dependent transcription in response to WNT5A (Ma and Wang, 2006).
Where:
  cGMP = 3',5'-cyclic GMP(1-)
  GMP = guanosine 5'-monophosphate(2-)
Evidence (PubMed): 12471263, 17684012, 16920709

Step 15. Active calmodulin binds CAMK2
Equation: CALM1:4xCa2+ + CAMK2A => CAMK2:CaM
Takes place in: cytosol
Inhibitors (-): S-Farn-Me KRAS4B:CALM1:4xCa2+ [plasma membrane]
Calcium release in response to WNT5A has been shown to activate calcium/calmodulin-dependent protein kinase 2 (CAMK2) (Kuhl et al, 2000; Ishitani et al, 2003a). Human cells have 4 genes encoding CAMK: alpha, beta, delta and gamma. Alpha and beta isoforms are expressed in neuronal tissue while delta and gamma isoforms have broad tissue distribution. The enzyme exists as either a homo- or hetero- dodecamer of ill-defined stoichiometry. In the inactive state, the autoinhibitory loop of CAMK2 blocks the active site. Upon binding of Ca2+/calmodulin, the autoinhibitory loop is displaced, allowing subsequent autophosphorylation at T286 in CAMK2 alpha and activation of the kinase (reviewed in Stratton et al, 2013).
WNT-dependent activation of CAMK2 is inhibited by an interaction between oncogenic KRAS4B and calmodulin. This promotes tumorigenesis by relieving the suppression of beta-catenin dependent signaling mediated by the non-canonical WNT signaling pathway (Wang et al, 2015).
Where:
  CAMK2A (as a complex) = complex of 12 CAMK2A
  CAMK2:CaM = complex of CALM1:4xCa2+, CAMK2A
  S-Farn-Me KRAS4B:CALM1:4xCa2+ = complex of CALM1:4xCa2+, S-Farn-Me KRAS4B
  S-Farn-Me KRAS4B: with S-farnesyl-L-cysteine methyl ester at 185
Evidence (PubMed): 12482967, 10777564, 23632248, 26590425
Followed by: step 16

Step 16. Autophosphorylation and activation of CAMK2
Equation: 12 ATP + CAMK2:CaM => p-T286 CAMK2:CaM + 12 ADP
Takes place in: cytosol
Catalyst: CAMK2:CaM, protein serine/threonine kinase activity (EC 2.7.11.-)
Binding of CaM to CAMK2 displaces the autoinhibitory loop from the active site and allows CAMK2 to autophosphorylate T286, resulting in CAMK2 activation (reveiwed in Stratton et al, 2013).
Where:
  p-T286 CAMK2:CaM = complex of CALM1:4xCa2+, p-T286 CAMK2A
  p-T286 CAMK2A = complex of 12 p-T286-CAMK2A
  p-T286-CAMK2A: with O-phospho-L-threonine at 286
Evidence (PubMed): 23632248
Followed by: step 17

Step 17. Dissociation of CaM and CAMK2 autophosphorylation
Equation: p-T286 CAMK2:CaM + 24 ATP => p-T286,T305,T306-CAMK2A + 24 ADP + CALM1:4xCa2+
Takes place in: cytosol
Catalyst: p-T286 CAMK2:CaM, protein serine/threonine kinase activity (EC 2.7.11.-)
Dissociation of Ca2+/CaM from activated CAMK2 allows subsequent phosphorylations at Thr 305 and Thr 306. These phosphorylations, which occur within the CaM binding site, prevent reassociation of Ca2+/CaM (reviewed in Stratton et al, 2013).
Where:
  p-T286,T305,T306-CAMK2A (as a complex) = complex of 12 p-T286,T305,T306-CAMK2A
  p-T286,T305,T306-CAMK2A: with O-phospho-L-threonine at 286, O-phospho-L-threonine at 305, O-phospho-L-threonine at 306
Evidence (PubMed): 23632248
Followed by: step 18

Step 18. CAMK2 binds MAP3K7
Equation: p-T286,T305,T306-CAMK2A + MAP3K7 => p-T286,305,306-CAMK2:MAP3K7
Takes place in: cytosol
Several studies in C. elegans and vertebrates suggest that a TAK1-NLK kinase cascade regulates the activity of the canonical WNT signaling pathway (Ishitani et al, 1999; Meneghini et al, 1999; Shin et al, 1999; Rocheleau et al, 1999). Activation of this MAPK cascade depends on CAMK2 activity downstream of WNT5a non-canonical signaling (Ishitani et al, 2003a, b). CAMK2 co-precipitates with TAK1/MAP3K7 upon co-transfection in HEK293 cells and calcium signaling activates MAP3K7 in a CAMK2-dependent manner (Ishitani et al, 2003a).
Where:
  p-T286,305,306-CAMK2:MAP3K7 = complex of p-T286,T305,T306-CAMK2A, MAP3K7
Evidence (PubMed): 12482967, 10380924, 10488343, 12556497, 10391246
Followed by: step 19

Step 19. Activation of MAP3K7 in response to WNT
Equation: p-T286,305,306-CAMK2:MAP3K7 + ATP => p-T286,T305,T306-CAMK2A + ADP + p-T187-MAP3K7
Takes place in: cytosol
Catalyst: unknown kinase, protein serine/threonine kinase activity (EC 2.7.11.-)
Endogenous MAP3K7 is phosphorylated in a CAMK2-dependent fashion upon co-expression of WNT5A or after stimulation of calcium signaling (Ishitani et al, 2003a). Despite evidence that co-precipitated MAP3K7 is phosphorylated in vitro in the presence of CAMK2, direct phosphorylation of MAP3K7 by CAMK2 using purified proteins has not been demonstrated (Ishitani et al, 2003a). The roles of polyubiquitination and accessory proteins TAB1, 2 or 3 in MAP3K7 activation have not been investigated in the context of non-canonical WNT signaling and are therefore omitted from this reaction (reviewed in Dai et al, 2012).
Where:
  p-T187-MAP3K7: with O-phospho-L-threonine at 187
Evidence (PubMed): 12482967, 22941947
Followed by: step 22

Step 20. miR-92b binds 3'UTR of NLK mRNA
Equation: NLK mRNA + miR-92b RISC => NLK mRNA:miR-92b RISC
Takes place in: cytosol
NLK mRNA is a direct target of miR-92b which binds the 3' UTR and promotes degradation (Wang et al, 2013).
Where:
  miR-92b RISC = any of mIR92b non-endonucleolytic RISC, mIR92b endonucleolytic RISC
  mIR92b non-endonucleolytic RISC = complex of TNRC6 (GW182), MOV10, miR92b non-endonucleolytic minimal RISC
  TNRC6 (GW182) = any of TNRC6A, TNRC6B, TNRC6C
  miR92b non-endonucleolytic minimal RISC = complex of miR-92b (MIR92B), Nonendonucleolytic Argonaute
  Nonendonucleolytic Argonaute = any of AGO1, AGO3, AGO4
  mIR92b endonucleolytic RISC = complex of TNRC6 (GW182), miR92b endonucleolytic minimal RISC, MOV10
  miR92b endonucleolytic minimal RISC = complex of miR-92b (MIR92B), AGO2
  NLK mRNA:miR-92b RISC = complex of NLK mRNA, miR-92b RISC
Evidence (PubMed): 23416699

Step 21. NLK mRNA translation controlled by miR-92b
Equation: NLK mRNA => NLK
Takes place in: cytosol
Inhibitors (-): NLK mRNA:miR-92b RISC (active unit: miR-92b RISC)
Translation of NLK mRNA is controlled by miR-92b. miR-92b binds the 3' UTR of NLK mRNA and promotes its degradation, resulting in decreased NLK protein levels. In this way, miR-92b positively regulates canonical TCF/LEF- and beta-catenin-dependent WNT signaling (Wang et al, 2013).
Evidence (PubMed): 23416699
Followed by: step 22

Step 22. Activation of NLK
Equation: 2 NLK + 2 ATP => pT298-NLK dimer + 2 ADP
Takes place in: cytosol
Catalyst: NLK, protein serine/threonine kinase activity (EC 2.7.11.-)
Activated by: p-T187-MAP3K7
NLK is activated in response to WNT5A in a CAMK2- and MAP3K7- dependent manner (Ishitani et al, 1999; Ishitani et al, 2003a,b). Homodimerization is required for NLK autophosphorylation at T298 and subsequent nuclear localization; mutation of C437 abolishes dimerization, kinase activity and nuclear translocation (Ishitani et al, 2011).
Where:
  pT298-NLK dimer = complex of 2 p-T298-NLK
  p-T298-NLK: with O-phospho-L-threonine at 298
Evidence (PubMed): 21118996, 12482967, 10391247, 12556497
Followed by: step 23

Step 23. NLK translocates to nucleus
Equation: pT298-NLK dimer [cytosol] => pT298-NLK dimer [nucleoplasm]
Dimerization and autophosphorylation at T298 is required for NLK nuclear localization (Ishitani et al, 2011).
Evidence (PubMed): 21118996
Followed by: step 26

Step 24. TCF/LEF:CTNNB1 bind canonical WNT target promoters
Equation: TCF/LEF:CTNNB1 + 'canonical' WNT target genes => 'canonical' WNT target genes:TCF/LEF:CTNNB1
Takes place in: nucleoplasm
Inhibitors (-): pT298-NLK dimer
Transcription of canonical WNT target genes depends on the formation of a TCF/LEF:CTNNB1 complex at the WNT-responsive element (WRE) of the promoter (reviewed in Saito-Diaz et al, 2013). The ability of the TCF/LEF:beta-catenin complex to bind DNA is negatively regulated by NLK-dependent phosphorylation (Ishitani et al, 2003b). WNT targets AXIN2, DKK1, c-MYC and CCND1 all show decreased expression in A549 cells treated with shRNAs against NLK (Lv et al, 2013).
Where:
  TCF/LEF:CTNNB1 = complex of TCF/LEF, CTNNB1
  TCF/LEF = any of TCF7L2, LEF1, TCF7, TCF7L1
  'canonical' WNT target genes = any of AXIN2 gene, MYC gene
  'canonical' WNT target genes:TCF/LEF:CTNNB1 = complex of TCF/LEF:CTNNB1, 'canonical' WNT target genes
Evidence (PubMed): 23904219, 23256519, 12556497
Follows, from another pathway: Beta-catenin displaces TLE:HDAC1 from TCF/LEF (in Formation of the beta-catenin:TCF transactivating complex)
Followed by: step 25

Step 25. Transcription of canonical WNT targets is negatively regulated by NLK-dependent phosphorylation of TCF/LEF
Equation: 'canonical' WNT target genes => 'canonical' WNT target gene transcripts (RNA)
Takes place in: nucleoplasm
Activated by: 'canonical' WNT target genes:TCF/LEF:CTNNB1 (active unit: TCF/LEF:CTNNB1)
The presence of a TCF/LEF:beta catenin complex at the promoter is an preliminary requirement for the activation of transcription at many WNT target genes (reviewed in Saito-Diaz et al, 2013). The ability of the TCF/LEF:beta-catenin complex to bind DNA is negatively regulated by NLK-dependent phosphorylation (Ishitani et al, 2003b). WNT targets AXIN2, DKK1, c-MYC and CCND1 all show decreased expression in A549 cells treated with shRNAs against NLK (Lv et al, 2013).
Where:
  'canonical' WNT target gene transcripts (RNA) = any of AXIN2 mRNA, MYC mRNA
Evidence (PubMed): 23904219, 23256519, 12556497

Step 26. NLK phosphorylates TCF/LEF
Equation: TCF/LEF:CTNNB1 + 2 ATP => 2 ADP + p-TCF/LEF:CTNNB1
Takes place in: nucleoplasm
Catalyst: pT298-NLK dimer, protein serine/threonine kinase activity (EC 2.7.11.-)
Activated NLK phosphorylates TCF7L2 and LEF1 at serine and threonine residues that lie in the central region between the DNA-binding and beta-catenin interaction domains. Phosphorylation does not affect the ability of TCF/LEF to bind to beta-catenin, but the phosphorylated complex is not able to bind to target DNA or activate transcription as assessed by EMSA and reporter gene assays (Ishitani et al, 2003b).
Where:
  p-TCF/LEF:CTNNB1 = complex of p-TCF/LEF, CTNNB1
  p-TCF/LEF = any of pT155,S166-LEF1, pT201,T212-TCF7L2
  pT155,S166-LEF1: with O-phospho-L-threonine at 155, O-phospho-L-serine at 166
  pT201,T212-TCF7L2: with O-phospho-L-threonine at 201, O-phospho-L-threonine at 212
Evidence (PubMed): 12556497

Step 27. PRKG is activated by binding to high levels of cGMP in the absence of WNT signaling
Equation: 4 cGMP + PRKG dimer => PRKG homodimer:cGMP
Takes place in: cytosol
Active PKG homodimers restrict Ca2+ release in the absence of stimulation by phosphorylating a component of the IP3 receptor complex. PKG homodimers are activated at high (sub- to micromolar) concentrations of cGMP. Upon binding of cGMP to the high and low affinity sites in the regulatory domain, an allosteric change in secondary structure makes the catalytic site accessible to substrate (reviewed in Hoffman, 2005). WNT5A signaling through FZD2 in mouse F9 teratocarcinoma cells results in a PDE6-dependent decrease in cGMP levels. Under low cGMP conditions, the N-terminal domain of PKG occludes the catalytic site, reducing PKG activity and promoting Ca2+ release through the IP3 receptor (Ahumada et al, 2002; Ma and Yang, 2006).
Where:
  PRKG dimer = any of PRKG1 dimer, PRKG2 dimer
  PRKG1 dimer = complex of 2 PRKG1
  PRKG2 dimer = complex of 2 PRKG2
  PRKG homodimer:cGMP = complex of 4 cGMP, PRKG dimer
Evidence (PubMed): 15545263, 12471263, 16920709

Genes (63): AGO1, AGO2, AGO3, AGO4, AXIN2, CALM1, CAMK2A, CTNNB1, FZD2, FZD3, FZD4, FZD5, FZD6, GNAO1, GNAT2, GNB1, GNB2, GNB3, GNB4, GNB5, GNG10, GNG11, GNG12, GNG13, GNG2, GNG3, GNG4, GNG5, GNG7, GNG8, GNGT1, GNGT2, ITPR1, ITPR2, ITPR3, KRAS, LEF1, MAP3K7, MIR92B, MOV10, MYC, NFATC1, NLK, PDE6A, PDE6B, PDE6G, PLCB1, PLCB2, PLCB3, PPP3CA, PPP3CB, PPP3R1, PRKCA, PRKG1, PRKG2, TCF7, TCF7L1, TCF7L2, TNRC6A, TNRC6B, TNRC6C, WNT11, WNT5A